3-[(3aS,4S,7aS)-7a-methyl-1,5-dioxo-octahydro-1H-inden-4-yl]propanoyl-CoA (cpd24027) in ModelSEED biochemistry

formula C34H48N7O19P3S, charge -4, mass 987.0; SMILES CC(C)(COP(=O)([O-])OP(=O)([O-])OC[C@H]1O[C@@H](n2cnc3c(N)ncnc32)[C@H](O)[C@@H]1OP(=O)([O-])[O-])[C@@H](O)C(=O)NCCC(=O)NCCSC(=O)CC[C@@H]1C(=O)CC[C@]2(C)C(=O)CC[C@@H]12; InChIKey IWNWMTZIJPUDPV-MDQHZGBLSA-J

Synonyms: HIP-CoA

MetaCyc CPD-13754; ChEBI 78357

Formed in:
- ATP + CoA + 3-[(3aS,4S,7aS)-7a-Methyl-1,5-dioxo-octahydro-1H-inden-4-yl]propanoate <=> PPi + AMP + 3-[(3aS,4S,7aS)-7a-methyl-1,5-dioxo-octahydro-1H-inden-4-yl]propanoyl-CoA (rxn23149, EC 6.2.1.3, 6.2.1.41)
- NADP + 5-hydroxy-3-[(3aS,4S,5R,7aS)-7a-methyl-1,5-dioxo-octahydro-1H-inden-4-yl]propanoyl-CoA <=> NADPH + H+ + 3-[(3aS,4S,7aS)-7a-methyl-1,5-dioxo-octahydro-1H-inden-4-yl]propanoyl-CoA (rxn23150, EC 1.1.1.145)